Relations of Homo sapiens TRAP1 in PhosphoSitePlus, through Pathway Commons

TRAP1 has its phosphorylation controlled by MAPK1 [PMID 25814448, 28099845]; MAPK3 [PMID 25814448, 28099845].